Organism: Staphylococcus aureus (strain Mu3 / ATCC 700698)

Sub-pathway: UDP from UMP (UMPK route)
Step 1 of 1: Uridylate kinase, gene pyrH (SAHV_1248), UniProt A7X1N6, EC 2.7.4.22
  UMP + ATP = UDP + ADP [RHEA:24400]
  Regulation: Allosterically activated by GTP. Inhibited by UTP.
  Location: Cytoplasm
  Function: Catalyzes the reversible phosphorylation of UMP to UDP.
  Evidence for the pathway: by sequence model

Sub-pathway: CTP from UDP
Step 2 of 2: CTP synthase, gene pyrG (SAHV_2111), UniProt A7X4X7, EC 6.3.4.2
  UTP + L-glutamine + ATP + H2O = CTP + L-glutamate + ADP + phosphate + 2 H(+) [RHEA:26426]
  L-glutamine + H2O = L-glutamate + NH4(+) [RHEA:15889]
  UTP + NH4(+) + ATP = CTP + ADP + phosphate + 2 H(+) [RHEA:16597]
  Regulation: Allosterically activated by GTP, when glutamine is the substrate; GTP has no effect on the reaction when ammonia is the substrate. The allosteric effector GTP functions by stabilizing the protein conformation that binds the tetrahedral intermediate(s) formed during glutamine hydrolysis. Inhibited by the product CTP, via allosteric rather than competitive inhibition.
  Evidence for the pathway: by sequence model

Pathway: CTP biosynthesis via de novo pathway (pyrimidine metabolism) in Staphylococcus aureus (strain Mu3 / ATCC 700698).
